Pathway: L-valine biosynthesis
Organism: Symbiobacterium thermophilum (strain DSM 24528 / JCM 14929 / IAM 14863 / T)

Class: Amino-acid biosynthesis

Sub-pathway: L-valine from pyruvate
Step 3 of 4: Dihydroxy-acid dehydratase, gene ilvD (STH2685), UniProt Q67KX6, EC 4.2.1.9
  (2R)-2,3-dihydroxy-3-methylbutanoate => 3-methyl-2-oxobutanoate + H2O [RHEA:24809]
  (2R,3R)-2,3-dihydroxy-3-methylpentanoate => (S)-3-methyl-2-oxopentanoate + H2O [RHEA:27694]
  Cofactors: [2Fe-2S] cluster, Mg(2+)
  Function: Functions in the biosynthesis of branched-chain amino acids. Catalyzes the dehydration of (2R,3R)-2,3-dihydroxy-3-methylpentanoate (2,3-dihydroxy-3-methylvalerate) into 2-oxo-3-methylpentanoate (2-oxo-3-methylvalerate) and of (2R)-2,3-dihydroxy-3-methylbutanoate (2,3-dihydroxyisovalerate) into 2-oxo-3-methylbutanoate (2-oxoisovalerate), the penultimate precursor to L-isoleucine and L-valine, respectively.
  Evidence for the pathway: by sequence model
